Organism: Staphylococcus aureus (strain NCTC 8325 / PS 47)

Member: Lipoprotein signal peptidase, gene lspA (SAOUHSC_01162), UniProt Q2FZ79, EC 3.4.23.36
  Release of signal peptides from bacterial membrane prolipoproteins. Hydrolyzes -Xaa-Yaa-Zaa-|-(S,diacylglyceryl)Cys-, in which Xaa is hydrophobic (preferably Leu), and Yaa (Ala or Ser) and Zaa (Gly or Ala) have small, neutral side chains.
  Location: Cell membrane; Multi-pass membrane protein
  Function: This protein specifically catalyzes the removal of signal peptides from prolipoproteins.
  Evidence for the pathway: by sequence model

Pathway: lipoprotein biosynthesis (signal peptide cleavage) (protein modification) in Staphylococcus aureus (strain NCTC 8325 / PS 47).
